Kinetic measurements of one enzymatic reaction
Homo sapiens: acyl-CoA hydrolase (EC 3.1.2.20), ACOT13 (Q9NPJ3). Source: The mechanisms of human hotdog-fold thioesterase 2 (hTHEM2) substrate recognition and catalysis illuminated by a structure and function based analysis (PMID 19170545).
  - forward direction; rate law Michaelis-Menten; recombinant; pH 7.5, 25 °C; Km(2-Methylbut-2-enoyl-CoA) 0.00025 ± 5e-05 M, kcat 0.02 ± 0.002 s^-1, kcat/Km(2-Methylbut-2-enoyl-CoA) 82 M^-1 s^-1

Reaction: H2O + 2-Methylbut-2-enoyl-CoA <-> Coenzyme A + (2E)-2-Methylbut-2-enoate (SABIO-RK)